Enzyme Inhibitors
Rattus norvegicus, Comparative Toxicogenomics Database, MeSH D004791

Enzyme Inhibitors results in decreased expression of protein:
- Nos1, Nos2, Nos3 (PMID 12009427)
- Adnp (PMID 18375135)

Enzyme Inhibitors results in decreased expression of mRNA:
- Adnp (PMID 18375135)

Enzyme Inhibitors results in decreased activity of protein:
- Phgdh (PMID 31108107)

Enzyme Inhibitors results in increased activity of protein:
- Xdh (PMID 12009427)

Interactions in context:
- Enzyme Inhibitors inhibits the reaction [Kainic Acid results in decreased expression of ADNP protein] (PMID 18375135)
- Enzyme Inhibitors inhibits the reaction [Phenylpropanolamine results in increased expression of CAT protein] (PMID 24792324)
- Enzyme Inhibitors results in decreased expression of and results in decreased activity of CAT protein (PMID 12009427)
- Enzyme Inhibitors inhibits the reaction [Phenylpropanolamine results in increased expression of GSTA1 protein] (PMID 24792324)
- Enzyme Inhibitors inhibits the reaction [IL1B protein results in decreased abundance of Adenosine Triphosphate] (PMID 10365824)
- [Enzyme Inhibitors results in decreased abundance of Nitric Oxide] inhibits the reaction [IL1B protein results in decreased secretion of INS1 protein] (PMID 24425765)
- Enzyme Inhibitors inhibits the reaction [Phenylpropanolamine results in increased expression of MC3R protein] (PMID 24792324)
- Enzyme Inhibitors inhibits the reaction [Alprostadil inhibits the reaction [Galactosamine results in decreased expression of NFKBIA protein]] (PMID 15565661)
- Enzyme Inhibitors inhibits the reaction [Alprostadil inhibits the reaction [Galactosamine results in increased expression of NOS2 protein]] (PMID 15565661)
- Enzyme Inhibitors inhibits the reaction [Phenylpropanolamine results in decreased expression of NPY protein] (PMID 24792324)
- Enzyme Inhibitors inhibits the reaction [Phenylpropanolamine results in increased expression of SOD1 protein] (PMID 24792324)
- Enzyme Inhibitors results in decreased expression of and results in decreased activity of SOD1 protein (PMID 12009427)
- Enzyme Inhibitors results in decreased expression of and results in decreased activity of SOD2 protein (PMID 12009427)
- Enzyme Inhibitors inhibits the reaction [Phenylpropanolamine results in increased expression of STAT3 protein modified form] (PMID 24792324)

Effects on cell and tissue processes:
- [Enzyme Inhibitors results in decreased abundance of Nitric Oxide] inhibits the reaction [IL1B protein results in decreased mitochondrial electron transport, cytochrome c to oxygen], in Islets of Langerhans, Cells, Cultured (PMID 24425765)
- Enzyme Inhibitors inhibits the reaction [Phenylpropanolamine results in increased negative regulation of eating behavior] (PMID 24792324)
- [Enzyme Inhibitors results in decreased activity of PHGDH protein] inhibits the reaction [tanshinone inhibits the reaction [Estrogens deficiency results in increased negative regulation of mesenchymal stem cell proliferation]], in Bone Marrow, Stromal Cells, Cells, Cultured (PMID 31108107)
- [Enzyme Inhibitors results in decreased activity of PHGDH protein] inhibits the reaction [tanshinone inhibits the reaction [Estrogens deficiency results in increased negative regulation of somatic stem cell population maintenance]], in Bone Marrow, Stromal Cells, Cells, Cultured (PMID 31108107)
- Enzyme Inhibitors results in decreased nitric oxide biosynthetic process, in Kidney (PMID 28899749)
- [Enzyme Inhibitors results in decreased activity of PHGDH protein] inhibits the reaction [tanshinone inhibits the reaction [Estrogens deficiency results in increased positive regulation of cellular senescence]], in Bone Marrow, Stromal Cells, Cells, Cultured (PMID 31108107)
- [Enzyme Inhibitors results in decreased abundance of Nitric Oxide] inhibits the reaction [IL1B protein results in decreased positive regulation of insulin secretion involved in cellular response to glucose stimulus], in Islets of Langerhans, Cells, Cultured (PMID 24425765)
- Diclofenac promotes the reaction [Enzyme Inhibitors inhibits the reaction [Cyclosporine results in increased positive regulation of superoxide anion generation]], in Kidney (PMID 28899749)
- Enzyme Inhibitors inhibits the reaction [Cyclosporine results in increased positive regulation of superoxide anion generation], in Kidney (PMID 28899749)
- Enzyme Inhibitors promotes the reaction [Diclofenac inhibits the reaction [Cyclosporine results in increased positive regulation of superoxide anion generation]], in Kidney (PMID 28899749)
- Cyclosporine inhibits the reaction [[Enzyme Inhibitors co-treated with Diclofenac] inhibits the reaction [14,15-epoxy-5,8,11-eicosatrienoic acid results in increased vasodilation]], in Kidney, Blood Vessels (PMID 28899749)
- Cyclosporine inhibits the reaction [[Enzyme Inhibitors co-treated with Diclofenac] inhibits the reaction [Carbachol results in increased vasodilation]], in Kidney, Blood Vessels (PMID 28899749)
- [Enzyme Inhibitors co-treated with Diclofenac co-treated with Cyclosporine] inhibits the reaction [Carbachol results in increased vasodilation], in Kidney, Blood Vessels (PMID 28899749)
- [Enzyme Inhibitors co-treated with Diclofenac co-treated with Cyclosporine] promotes the reaction [Carbachol results in increased vasodilation], in Kidney, Blood Vessels (PMID 28899749)
- [Enzyme Inhibitors co-treated with Diclofenac] inhibits the reaction [14,15-epoxy-5,8,11-eicosatrienoic acid results in increased vasodilation], in Kidney, Blood Vessels (PMID 28899749)
- [Enzyme Inhibitors co-treated with Diclofenac] inhibits the reaction [Carbachol results in increased vasodilation], in Kidney, Blood Vessels (PMID 28899749)
- [Enzyme Inhibitors co-treated with Diclofenac] inhibits the reaction [Cyclosporine inhibits the reaction [Carbachol results in increased vasodilation]], in Kidney, Blood Vessels (PMID 28899749)
- Enzyme Inhibitors inhibits the reaction [Cyclosporine inhibits the reaction [Carbachol results in increased vasodilation]], in Kidney, Blood Vessels (PMID 28899749)
- Nifedipine inhibits the reaction [[Cyclosporine co-treated with Enzyme Inhibitors co-treated with Diclofenac] promotes the reaction [Carbachol results in increased vasodilation]], in Kidney, Blood Vessels (PMID 28899749)
- Verapamil promotes the reaction [[Cyclosporine co-treated with Enzyme Inhibitors co-treated with Diclofenac] promotes the reaction [Carbachol results in increased vasodilation]], in Kidney (PMID 28899749)
